Reaction catalysed:
- alpha-Kdo-(2->4)-alpha-Kdo-(2->6)-lipid A (E. coli) + a 1,2-diacyl-sn-glycero-3-phosphoethanolamine = 7-O-[2-aminoethoxy(hydroxy)phosphoryl]-alpha-Kdo-(2->4)-alpha-Kdo-(2->6)-lipid A + a 1,2-diacyl-sn-glycerol
- alpha-Kdo-(2->4)-alpha-Kdo-(2->6)-lipid IVA (E. coli) + a 1,2-diacyl-sn-glycero-3-phosphoethanolamine = 7-O-[2-aminoethoxy(hydroxy)phosphoryl]-alpha-Kdo-(2->4)-alpha-Kdo-(2->6)-lipid IVA (E. coli) + a 1,2-diacyl-sn-glycerol
Rhea reactions: alpha-Kdo-(2->4)-alpha-Kdo-(2->6)-lipid A (E. coli) + a 1,2-diacyl-sn-glycero-3-phosphoethanolamine = 7-O-[2-aminoethoxy(hydroxy)phosphoryl]-alpha-Kdo-(2->4)-alpha-Kdo-(2->6)-lipid A + a 1,2-diacyl-sn-glycerol (RHEA:24698); alpha-Kdo-(2->4)-alpha-Kdo-(2->6)-lipid IVA (E. coli) + a 1,2-diacyl-sn-glycero-3-phosphoethanolamine = 7-O-[2-aminoethoxy(hydroxy)phosphoryl]-alpha-Kdo-(2->4)-alpha-Kdo-(2->6)-lipid IVA (E. coli) + a 1,2-diacyl-sn-glycerol (RHEA:46908)
Cofactors recorded on its proteins: Ca(2+) (2)

Swiss-Prot proteins (2 in 2 organisms):
- Escherichia coli (strain K12): eptB (P37661)
- Salmonella typhimurium (strain LT2 / SGSC1412 / ATCC 700720): eptB (P43666)

This is EC 2.7.8.42, Kdo2-lipid A phosphoethanolamine 7''-transferase.
Class: Transferases (EC 2.-.-.-) > Transferring phosphorus-containing groups (EC 2.7.-.-) > Transferases for other substituted phosphate groups (EC 2.7.8.-)
Comments:
- The enzyme has been characterized from the bacterium Escherichia coli.
